ornithine lipid hydroxylase
KEGG ortholog K22618
Symbol: olsE

[Functional classification]
KEGG Orthology (KO) > Not Included in Pathway or Brite > Unclassified: metabolism > Lipid metabolism

[Cross-references]
COG: COG3000

[References]
Vences-Guzman MA et al. Hydroxylated ornithine lipids increase stress tolerance in Rhizobium tropici CIAT899. Mol Microbiol 79:1496-514 (2011) PMID:21205018
